Reaction: UDP-N-acetyl-alpha-D-glucosamine (MNXM1104529) + O-(S-3R-hydroxytetradecanoylpantetheine-4'-phosphoryl)-L-serine residue (MNXM728566) = UDP-3-O-[(3R)-3-hydroxytetradecanoyl]-N-acetyl-alpha-D-glucosamine (MNXM1107761) + a soluble [acyl-carrier protein] (MNXM740695)
Mass and charge balanced.
Compounds:
- UDP-N-acetyl-alpha-D-glucosamine (MNXM1104529; chebi:57705), C17H25N3O17P2, charge -2, SMILES CC(=O)N[C@H]1[C@@H](OP(=O)([O-])OP(=O)([O-])OC[C@H]2O[C@@H](N3C=CC(=O)NC3=O)[C@H](O)[C@@H]2O)O[C@H](CO)[C@@H](O)[C@@H]1O
- O-(S-3R-hydroxytetradecanoylpantetheine-4'-phosphoryl)-L-serine residue (MNXM728566; chebi:78474), C28H51N3O10PS*2, charge -1, SMILES [*]N[C@@H](COP(=O)([O-])OCC(C)(C)[C@@H](O)C(=O)NCCC(=O)NCCSC(=O)C[C@H](O)CCCCCCCCCCC)C([*])=O
- UDP-3-O-[(3R)-3-hydroxytetradecanoyl]-N-acetyl-alpha-D-glucosamine (MNXM1107761; chebi:61494), C31H51N3O19P2, charge -2, SMILES CCCCCCCCCCC[C@@H](O)CC(=O)O[C@H]1[C@H](O)[C@@H](CO)O[C@H](OP(=O)([O-])OP(=O)([O-])OC[C@H]2O[C@@H](N3C=CC(=O)NC3=O)[C@H](O)[C@@H]2O)[C@@H]1NC(C)=O
- a soluble [acyl-carrier protein] (MNXM740695; metacycM:ACP), C14H25N3O8PS*2, charge -1, SMILES [*]N[C@@H](COP(=O)([O-])OCC(C)(C)[C@@H](O)C(=O)NCCC(=O)NCCS)C([*])=O

The same reaction in each source database:
- MetaCyc: UDP-N-acetyl-alpha-D-glucosamine + a (3R)-3-hydroxytetradecanoyl-[acp] => UDP-3-O-[(3R)-3-hydroxymyristoyl]-N-acetyl-alpha-D-glucosamine + a soluble [acyl-carrier protein]

Names: acyl-[acyl-carrier-protein]--UDP-N-acetylglucosamine O-acyltransferase
EC numbers: 2.3.1.129 (acyl-[acyl-carrier-protein]--UDP-N-acetylglucosamine O-acyltransferase)
Source identifiers: MetaCyc UDPNACETYLGLUCOSAMACYLTRANS-RXN
MetaNetX MNXR146648
